dinitrophenyl-bovine serum albumin
Rattus norvegicus, Comparative Toxicogenomics Database, MeSH C034638

Dinitrophenyl-bovine serum albumin results in increased expression of protein:
- Lyn, Syk (PMID 7730640)
- Il4 (PMID 26003274)

Dinitrophenyl-bovine serum albumin results in increased phosphorylation of protein:
- Mapk8, Mapk9 (PMID 26003274)
- Plcg1 (PMID 7730640)

Dinitrophenyl-bovine serum albumin results in increased expression of mRNA:
- Il13 (PMID 31751647)
- Il4 (PMID 26003274)

Dinitrophenyl-bovine serum albumin affects the localization of protein:
- Fcer1g (PMID 19794068)

Dinitrophenyl-bovine serum albumin affects the phosphorylation of protein:
- Lat (PMID 19794068)

Interactions in context:
- desisobutyrylciclesonide inhibits the reaction [dinitrophenyl-bovine serum albumin results in increased expression of IL13 mRNA] (PMID 26003274)
- desisobutyrylciclesonide inhibits the reaction [dinitrophenyl-bovine serum albumin results in increased expression of IL13 protein] (PMID 26003274)
- desisobutyrylciclesonide promotes the reaction [Formoterol Fumarate inhibits the reaction [dinitrophenyl-bovine serum albumin results in increased expression of IL13 mRNA]] (PMID 26003274)
- Dexamethasone inhibits the reaction [dinitrophenyl-bovine serum albumin results in increased expression of IL13 mRNA] (PMID 31751647)
- Drugs, Chinese Herbal inhibits the reaction [dinitrophenyl-bovine serum albumin results in increased expression of IL13 mRNA] (PMID 31751647)
- Formoterol Fumarate inhibits the reaction [dinitrophenyl-bovine serum albumin results in increased expression of IL13 mRNA] (PMID 26003274)
- Formoterol Fumarate inhibits the reaction [dinitrophenyl-bovine serum albumin results in increased expression of IL13 protein] (PMID 26003274)
- desisobutyrylciclesonide inhibits the reaction [dinitrophenyl-bovine serum albumin results in increased expression of IL4 mRNA] (PMID 26003274)
- desisobutyrylciclesonide inhibits the reaction [dinitrophenyl-bovine serum albumin results in increased expression of IL4 protein] (PMID 26003274)
- desisobutyrylciclesonide promotes the reaction [Formoterol Fumarate inhibits the reaction [dinitrophenyl-bovine serum albumin results in increased expression of IL4 mRNA]] (PMID 26003274)
- desisobutyrylciclesonide promotes the reaction [Formoterol Fumarate inhibits the reaction [dinitrophenyl-bovine serum albumin results in increased expression of IL4 protein]] (PMID 26003274)
- Dexamethasone inhibits the reaction [dinitrophenyl-bovine serum albumin results in increased expression of IL4 mRNA] (PMID 31751647)
- Drugs, Chinese Herbal inhibits the reaction [dinitrophenyl-bovine serum albumin results in increased expression of IL4 mRNA] (PMID 31751647)
- Formoterol Fumarate inhibits the reaction [dinitrophenyl-bovine serum albumin results in increased expression of IL4 mRNA] (PMID 26003274)
- Formoterol Fumarate inhibits the reaction [dinitrophenyl-bovine serum albumin results in increased expression of IL4 protein] (PMID 26003274)
- Formoterol Fumarate promotes the reaction [desisobutyrylciclesonide inhibits the reaction [dinitrophenyl-bovine serum albumin results in increased expression of IL4 mRNA]] (PMID 26003274)
- pyrazolanthrone inhibits the reaction [dinitrophenyl-bovine serum albumin results in increased expression of IL4 mRNA] (PMID 26003274)
- pyrazolanthrone inhibits the reaction [dinitrophenyl-bovine serum albumin results in increased expression of IL4 protein] (PMID 26003274)
- methyl-beta-cyclodextrin inhibits the reaction [dinitrophenyl-bovine serum albumin affects the phosphorylation of LAT protein] (PMID 19794068)
- dinitrophenyl-bovine serum albumin results in increased phosphorylation of and affects the localization of LYN protein (PMID 19794068)
- PLD1 protein affects the reaction [dinitrophenyl-bovine serum albumin affects the localization of LYN protein] (PMID 19794068)
- PLD2 protein affects the reaction [dinitrophenyl-bovine serum albumin affects the localization of LYN protein] (PMID 19794068)
- desisobutyrylciclesonide inhibits the reaction [dinitrophenyl-bovine serum albumin results in increased phosphorylation of MAPK8 protein] (PMID 26003274)
- [Formoterol Fumarate co-treated with desisobutyrylciclesonide] inhibits the reaction [dinitrophenyl-bovine serum albumin results in increased phosphorylation of MAPK8 protein] (PMID 26003274)
- Formoterol Fumarate inhibits the reaction [dinitrophenyl-bovine serum albumin results in increased phosphorylation of MAPK8 protein] (PMID 26003274)
- desisobutyrylciclesonide inhibits the reaction [dinitrophenyl-bovine serum albumin results in increased phosphorylation of MAPK9 protein] (PMID 26003274)
- Formoterol Fumarate inhibits the reaction [dinitrophenyl-bovine serum albumin results in increased phosphorylation of MAPK9 protein] (PMID 26003274)
- 1-Butanol inhibits the reaction [dinitrophenyl-bovine serum albumin results in increased phosphorylation of and affects the localization of MS4A2 protein] (PMID 19794068)
- dinitrophenyl-bovine serum albumin results in increased phosphorylation of and affects the localization of MS4A2 protein (PMID 19794068)
- methyl-beta-cyclodextrin inhibits the reaction [dinitrophenyl-bovine serum albumin results in increased phosphorylation of and affects the localization of MS4A2 protein] (PMID 19794068)
- PLD1 protein affects the reaction [dinitrophenyl-bovine serum albumin affects the localization of G(M1) Ganglioside] (PMID 19794068)
- PLD2 protein affects the reaction [dinitrophenyl-bovine serum albumin affects the localization of G(M1) Ganglioside] (PMID 19794068)

Effects on cell and tissue processes:
- dinitrophenyl-bovine serum albumin results in increased mast cell degranulation, in Blood, Cell Line, Tumor (PMID 19794068)
- methyl-beta-cyclodextrin inhibits the reaction [dinitrophenyl-bovine serum albumin results in increased mast cell degranulation], in Blood, Cell Line, Tumor (PMID 19794068)
- PLD1 protein affects the reaction [dinitrophenyl-bovine serum albumin results in increased mast cell degranulation], in Blood, Cell Line, Tumor (PMID 19794068)
- PLD2 protein affects the reaction [dinitrophenyl-bovine serum albumin results in increased mast cell degranulation], in Blood, Cell Line, Tumor (PMID 19794068)
- Dexamethasone inhibits the reaction [dinitrophenyl-bovine serum albumin results in increased positive regulation of basophil degranulation], in Basophils, Cell Line, Tumor (PMID 31751647)
- dinitrophenyl-bovine serum albumin results in increased positive regulation of basophil degranulation, in Basophils, Cell Line, Tumor (PMID 31751647, 9590266)
- [dinitrophenyl-bovine serum albumin results in increased positive regulation of basophil degranulation] which results in increased secretion of Serotonin, in Basophils, Cell Line, Tumor (PMID 9590266)
- Drugs, Chinese Herbal inhibits the reaction [dinitrophenyl-bovine serum albumin results in increased positive regulation of basophil degranulation], in Basophils, Cell Line, Tumor (PMID 31751647)
- [Quercetin co-treated with beta Carotene co-treated with Luteolin] inhibits the reaction [dinitrophenyl-bovine serum albumin results in increased positive regulation of basophil degranulation], in Basophils, Cell Line, Tumor (PMID 31751647)
- Ro 31-7549 inhibits the reaction [dinitrophenyl-bovine serum albumin results in increased positive regulation of basophil degranulation], in Basophils, Cell Line, Tumor (PMID 9590266)
- Tetradecanoylphorbol Acetate promotes the reaction [dinitrophenyl-bovine serum albumin results in increased positive regulation of basophil degranulation], in Basophils, Cell Line, Tumor (PMID 9590266)
- dinitrophenyl-bovine serum albumin results in increased positive regulation of cytosolic calcium ion concentration, in Mast Cells, Cell Line (PMID 26350567)
- MCU protein promotes the reaction [dinitrophenyl-bovine serum albumin results in increased positive regulation of cytosolic calcium ion concentration], in Mast Cells, Cell Line (PMID 26350567)
- desisobutyrylciclesonide inhibits the reaction [dinitrophenyl-bovine serum albumin results in increased positive regulation of histamine secretion by mast cell], in Mast Cells, Cell Line, Tumor (PMID 26003274)
- dinitrophenyl-bovine serum albumin results in increased positive regulation of histamine secretion by mast cell, in Mast Cells, Cell Line, Tumor (PMID 26003274)
- Formoterol Fumarate inhibits the reaction [dinitrophenyl-bovine serum albumin results in increased positive regulation of histamine secretion by mast cell], in Mast Cells, Cell Line, Tumor (PMID 26003274)
- dinitrophenyl-bovine serum albumin results in increased positive regulation of mast cell activation, in Basophils, Cell Line, Tumor (PMID 31993675)
- dinitrophenyl-bovine serum albumin results in increased positive regulation of mast cell activation, in Peritoneum, Mast Cells, Cells, Cultured (PMID 31993675)
- [dinitrophenyl-bovine serum albumin results in increased positive regulation of mast cell activation] which results in increased secretion of Histamine, in Basophils, Cell Line, Tumor (PMID 31993675)
- [dinitrophenyl-bovine serum albumin results in increased positive regulation of mast cell activation] which results in increased secretion of Histamine, in Peritoneum, Mast Cells, Cells, Cultured (PMID 31993675)
- dinitrophenyl-bovine serum albumin results in increased positive regulation of mast cell activation by Fc-epsilon receptor signaling pathway, in Mast Cells, Cell Line, Tumor (PMID 26003274)
- dinitrophenyl-bovine serum albumin results in increased positive regulation of mast cell degranulation, in Mast Cells, Cell Line (PMID 26350567)
- dinitrophenyl-bovine serum albumin results in increased positive regulation of mast cell degranulation, in Basophils, Cell Line, Tumor (PMID 20842677)
- dinitrophenyl-bovine serum albumin results in increased positive regulation of mast cell degranulation, in Mast Cells (PMID 31429102)
- MCU protein promotes the reaction [dinitrophenyl-bovine serum albumin results in increased positive regulation of mast cell degranulation], in Mast Cells, Cell Line (PMID 26350567)
- sodium arsenite inhibits the reaction [dinitrophenyl-bovine serum albumin results in increased positive regulation of mast cell degranulation], in Basophils, Cell Line, Tumor (PMID 20842677)
- Triclosan inhibits the reaction [dinitrophenyl-bovine serum albumin results in increased positive regulation of mast cell degranulation], in Mast Cells (PMID 31429102)
- dinitrophenyl-bovine serum albumin results in increased positive regulation of mitochondrial calcium ion concentration, in Mast Cells, Cell Line (PMID 26350567)
- MCU protein promotes the reaction [dinitrophenyl-bovine serum albumin results in increased positive regulation of mitochondrial calcium ion concentration], in Mast Cells, Cell Line (PMID 26350567)
- MICU1 protein promotes the reaction [dinitrophenyl-bovine serum albumin results in increased positive regulation of mitochondrial calcium ion concentration], in Mast Cells, Cell Line (PMID 26350567)
- 5-fluoro-2-indolyldeschlorohalopemide inhibits the reaction [dinitrophenyl-bovine serum albumin results in increased positive regulation of phospholipase D activity], in Mast Cells (PMID 31429102)
- dinitrophenyl-bovine serum albumin results in increased positive regulation of phospholipase D activity, in Mast Cells (PMID 31429102)
- Triclosan inhibits the reaction [dinitrophenyl-bovine serum albumin results in increased positive regulation of phospholipase D activity], in Mast Cells (PMID 31429102)
- dinitrophenyl-bovine serum albumin results in increased positive regulation of protein kinase C activity, in Mast Cells (PMID 31429102)
- Triclosan promotes the reaction [dinitrophenyl-bovine serum albumin results in increased positive regulation of protein kinase C activity], in Mast Cells (PMID 31429102)
